CPDQT-13 (cpd29741) in ModelSEED biochemistry

Formed in:
- S-Adenosyl-L-methionine + CPDQT-14 <=> S-Adenosyl-homocysteine + CPDQT-13 (rxn31061)
Consumed in:
- O2 + CPDQT-13 <=> 3-demethylubiquinol-9 (rxn31060)